Curated chemical-gene interactions, Comparative Toxicogenomics Database
Organism: Homo sapiens

The compound results in decreased expression of protein:
- ANGPT2, EDN1, FGF1, FGF2, FST, HBEGF, HGF, VEGFC, VEGFD (PMID 38111673)
- AKT1, BRAF, KRAS, MAPK1, MAPK3, VEGFA (PMID 39025287)

The compound results in decreased activity of protein:
- ALOX5, PTGS2 (PMID 32738413)

The compound results in decreased secretion of protein:
- MMP2 (PMID 38111673)

Effects on cell and tissue processes:
- the compound results in increased apoptotic process, in HCT116 Cells (PMID 39025287)
- the compound results in increased apoptotic process, in Colon, Cell Line, Tumor (PMID 39025287)
- the compound results in decreased cell chemotaxis, in HCT116 Cells (PMID 39025287)
- the compound results in decreased cell chemotaxis, in Colon, Cell Line, Tumor (PMID 39025287)
- the compound results in decreased cell migration, in HCT116 Cells (PMID 39025287)
- the compound results in decreased cell migration, in Colon, Cell Line, Tumor (PMID 39025287)
- the compound results in decreased cell-substrate adhesion, in HCT116 Cells (PMID 39025287)
- the compound results in decreased cell-substrate adhesion, in Colon, Cell Line, Tumor (PMID 39025287)
- the compound results in decreased cellular metabolic process, in HCT116 Cells (PMID 39025287)
- the compound results in decreased cellular metabolic process, in Colon, Cell Line, Tumor (PMID 39025287)
- the compound results in decreased endothelial tube formation, in Human Umbilical Vein Endothelial Cells, Cells, Cultured (PMID 38111673)
- the compound results in increased negative regulation of blood vessel endothelial cell migration, in Human Umbilical Vein Endothelial Cells, Cells, Cultured (PMID 38111673)
- the compound results in increased negative regulation of cell population proliferation, in Human Umbilical Vein Endothelial Cells, Cells, Cultured (PMID 38111673)
- the compound results in increased positive regulation of apoptotic process, in Human Umbilical Vein Endothelial Cells, Cells, Cultured (PMID 38111673)

Compound: 2-methoxy-6-undecyl-1,4-benzoquinone (MeSH C000594525)
